nonylphenol
Bos taurus, Comparative Toxicogenomics Database, MeSH C025256

Nonylphenol binds to protein:
- ALB (PMID 21604782)
